Centronuclear myopathy
Organism: Homo sapiens
Source: DisGeNet, disease

Members (15):
- ACTA1, BIN1, CCDC78, DNM2, MTM1, MTMR14, MYF6, MYH7, ORAI1, RYR1, SELENON, SPEG, STIM1, TPM2, TPM3